Organism: Pseudomonas aeruginosa PAO1
Location: Unknown
General function: spermidine biosynthetic process
Specific function: adenosylmethionine decarboxylase activity

Gene Ontology
Function: adenosylmethionine decarboxylase activity
Process: spermidine biosynthetic process

Protein: hypothetical protein (PA4773)